Type: protein
Organism: Homo sapiens

Targets:
- [this protein] up-regulates the activity of ARVCF by binding. PMID 15456900
- [this protein] up-regulates the activity of NHS by binding. PMID 19447104

Regulator: TJP1
Identifier: Q07157
Protein name: Tight junction protein 1